LINC00426 (Homo sapiens): relations recorded in Comparative Toxicogenomics Database

LINC00426 is affected by 4,4'-sulfonyldiphenol [PMID 31601247]; S-(1,2-dichlorovinyl)-L-cysteine [PMID 35811015]; fulvestrant [PMID 31601247]; lipopolysaccharide [PMID 35811015].